Organism: Colwellia psychrerythraea (strain 34H / ATCC BAA-681) (Vibrio psychroerythus)

Sub-pathway: AMP from ADP
Step 1 of 1: Adenylate kinase, gene adk (CPS_3900), UniProt Q47XA8, EC 2.7.4.3
  AMP + ATP = 2 ADP [RHEA:12973]
  Location: Cytoplasm
  Function: Catalyzes the reversible transfer of the terminal phosphate group between ATP and AMP. Plays an important role in cellular energy homeostasis and in adenine nucleotide metabolism.
  Evidence for the pathway: by sequence model

Sub-pathway: AMP from adenine
Step 1 of 1: Adenine phosphoribosyltransferase, gene apt (CPS_3745), UniProt Q47XQ8, EC 2.4.2.7
  AMP + diphosphate = 5-phospho-alpha-D-ribose 1-diphosphate + adenine [RHEA:16609]
  Location: Cytoplasm
  Function: Catalyzes a salvage reaction resulting in the formation of AMP, that is energically less costly than de novo synthesis.
  Evidence for the pathway: by sequence model

Pathway: AMP biosynthesis via salvage pathway (purine metabolism) in Colwellia psychrerythraea (strain 34H / ATCC BAA-681) (Vibrio psychroerythus).
